C1b-C2b:*-*:C2b+C5a-C2b+C2c; C2b-C2a:C6a-*:C2b-C2b; C5a-C2c:*-*:C1b+C6a+O5a-C2b+C6a+O1a
KEGG reaction class RC00751 (atom-type changes at the reaction centre, the different atoms and the matched atoms)

## Substrate-product pairs
2-Hydroxy-2,4-pentadienoate / gamma-Oxalocrotonate

## Reactions
gamma-Oxalocrotonate <=> 2-Hydroxy-2,4-pentadienoate + CO2 (R02602)
